Perylene
Rattus norvegicus, Comparative Toxicogenomics Database, MeSH D010569

Perylene binds to protein:
- Ahr (PMID 3024361)
